C1b-C1y:N1b+*+*-*+O1a+O2x:C5a-C1y; C5a-C1y:*-*:C1b+C1c+O5a-C1y+C1y+O1a; O1a-O2x:*-C1y:C1c-C1y
KEGG reaction class RC01805 (atom-type changes at the reaction centre, the different atoms and the matched atoms)

## Substrate-product pairs
- D-Glucose 6-phosphate / Fructoselysine 6-phosphate

## Reactions
- Fructoselysine 6-phosphate + H2O <=> L-Lysine + D-Glucose 6-phosphate (R08125)

## Orthologs
- fructoselysine 6-phosphate deglycase [EC:3.5.-.-] (K10708)
